CMAHP (Homo sapiens): relations recorded in Comparative Toxicogenomics Database

CMAHP is affected by 17beta-estradiol [PMID 31614463]; 4,4'-sulfonyldiphenol [PMID 31601247]; N,N-diethyl-m-toluamide [PMID 28991164]; Zinc deficiency [PMID 16979875]; amphotericin B [PMID 28534445]; ethyl methanesulfonate [PMID 23649840]; fipronil [PMID 28991164]; methyl methanesulfonate [PMID 23649840]; perfluorooctane-1-sulfonic acid [PMID 27153767]; phorbol 13-acetate 12-myristate [PMID 16979875]; protein kinase inhibitor [PMID 28003376]; trichostatin A [PMID 26705709].